Cyproheptadine
Cavia porcellus, Comparative Toxicogenomics Database, MeSH D003533

Interactions in context:
- Cyproheptadine binds to and results in decreased activity of HRH1 protein (PMID 7612054)
